MAP4K3: pathway-derived functional interactions
Reactome functional interaction network. Organism: Homo sapiens.

- MAP4K3 acts on [activation] MAP3K1.
- MAP4K3 is acted on by [activation] TNF, TNFRSF1A, TRADD, TRAF2.